Pathway figure: Resistance to BRAF inhibitors
Paper: The MAPK pathway across different malignancies: A new perspective. Mauricio Burotto, et al. Cancer. ;120(22):3446-3456. PMC4221543, F2

Caption: Mechanisms of resistance to BRAF inhibitors. A) In melanoma mechanisms of secondary resistance to BRAF inhibitors include BRAF splice variants expression, CRAF activation (all of which activate MAPK/ERK) or signaling trough alternatives pathways AKT/m-TOR etc. (see ) B) In Colorectal cancer, primary resistance to BRAF inhibitors is caused by direct activation of EGFR and AKT/m-TOR pathway.
